Regulon: HypR regulon
Organism: Chromohalobacter salexigens DSM 3043
Source: RegPrecise 3
Regulator type: Transcription factor
Regulation mode: activator (repressor)
Size: 4 genes in 3 operons
Method: comparative genomics reconstruction; positions are relative to the first gene's start codon
Biological process: Proline and 4-hydrohyproline utilization
Effector: Proline; 4-hydroxyproline
Regulator family: GntR/Others
Regulator locus tag: Csal_2707
Regulog: HypR - Oceanospirillales/Alteromonadales

Regulated operons:
Operon hypE-hypD
  Site: ATTGTATAAAAT at -45 (score 4.9)
  hypE (Csal_2705): Proline racemase /4-hydroxyproline epimerase (EC 5.1.1.8)
  hypD (Csal_2706): 1-pyrroline-4-hydroxy-2-carboxylate deaminase (EC 3.5.4.22) # predicted
Operon hypO
  Site: ATTTTATACAAT at -49 (score 4.9)
  hypO (Csal_2708): D-amino acid dehydrogenase (EC 1.4.99.1) family protein in hydroxy-L-proline catabolic cluster
Operon hypR
  Site: GTTGTATACAGT at -44 (score 4)
  hypR (Csal_2707): Predicted regulator for proline and hydrohyproline utilization, GntR family
